POLD2 (polymerase (DNA directed), delta 2, regulatory subunit 50kDa)
Signalling relations curated in SPIKE. Organism: Homo sapiens.

- Member of: DNA Polymerase delta tetramer (complex)
- Interacts with: KCTD13 (IP) [PMID 16189514]; CDKN1A (IP) [PMID 16189514]; POLDIP3 (IP) [PMID 16189514]; POLD1 (Y2H) [PMID 17145710]; LSM6 (IP) [PMID 16189514]; WRN (Y2H) [PMID 11027336, 19969545]; PCNA (IP) [PMID 16189514, 19153658]; POLDIP2 (IP) [PMID 16189514]; ATP6V0D1 (IP) [PMID 16713569]